Category: VEGFR2-PLC-ERK pathway
Organism: Homo sapiens
Source: CPAD, pathway

Members (2):
KDR, VEGFA